Ortholog: Autographiviridae DNA polymerase exonuclease subunit
KEGG ortholog K27255

[Functional classification]
- KEGG Orthology (KO) > Not Included in Pathway or Brite > Unclassified: genetic information processing > Viral proteins
